Caption: Figure 1. (A) Schematic of various signaling inputs and regulatory pathways that govern PKA activity in S. cerevisiae. The cAMP-independent activation of PKA by ammonium (NH4+), amino acids and phosphate (Pi) make up the ‘fermentable-growth medium (FGM)’ pathway. (B) Left: Signaling inputs that activate PKA in the human fungal pathogen, C. albicans (top). Following activation, PKA induces the yeast-to-hypha transition that promotes invasion of the gut epithelium (bottom). MDPs, muramyl dipeptides. Right: Novel signaling inputs and regulatory mechanisms in the plant pathogenic species F. solani (blue pathway) and M. oryzae (red pathway) (top). In M. oryzae, the activation of PKA leads to the formation of the appressorium (AP), which promotes penetration through the outer plant cuticle into the underlying tissue (bottom).
Paper: Protein kinase A and fungal virulence. Kevin K. Fuller, et al. Virulence. 2012 Mar 1;3(2):109-121. PMC3396691, F1
Pathway figure: Protein kinase A and fungal virulence
